Model describing the synergistic regulation of anthrax toxin production by glucose (PTSglu) and CO2 (anaplerosis) metabolic pathways through modulation of AtxA transcriptional activity in B. anthracis
Environmental regulation of toxin production in Bacillus anthracis. Ankur Bothra, et al. PLoS Pathog. 2025 Dec;21(12). PMC12680359, F6

Created in BioRender. Bothra, A. (2026) https://BioRender.com/zub2ejq
